# Algestone acetonide (USAN)
KEGG drug D02808

Properties:
Formula: C24H34O4
Exact mass: 386.2457
Mol weight: 386.52

Efficacy:
Anti-inflammatory

Cross-references:
CAS: 4968-09-6
PubChem: 17396966
ChEBI: 49320
LigandBox: D02808
NIKKAJI: J8.789K
